Curated chemical-gene interactions, Comparative Toxicogenomics Database (part 6 of 8)
Organism: Mus musculus

- [lard co-treated with Cholesterol, Dietary co-treated with Dietary Sucrose co-treated with the compound co-treated with Glucose co-treated with 2,4-Dichlorophenoxyacetic Acid] results in decreased expression of PER3 mRNA (PMID 37567420)
- [lard co-treated with Cholesterol, Dietary co-treated with Dietary Sucrose co-treated with the compound co-treated with Glucose co-treated with Herbicides] results in increased expression of PHF11 mRNA (PMID 37567420)
- [lard co-treated with Cholesterol, Dietary co-treated with Dietary Sucrose co-treated with the compound co-treated with Glucose co-treated with Glyphosate] results in increased expression of PHF11A mRNA (PMID 37567420)
- [lard co-treated with Cholesterol, Dietary co-treated with Dietary Sucrose co-treated with the compound co-treated with Glucose co-treated with Glyphosate] results in increased expression of PHF11B mRNA (PMID 37567420)
- [lard co-treated with Cholesterol, Dietary co-treated with Dietary Sucrose co-treated with the compound co-treated with Glucose] results in decreased expression of PHF19 mRNA (PMID 37567420)
- [lard co-treated with Cholesterol, Dietary co-treated with Dietary Sucrose co-treated with the compound co-treated with Glucose co-treated with 2,4-Dichlorophenoxyacetic Acid] results in increased expression of PHGDH mRNA (PMID 37567420)
- [lard co-treated with Cholesterol, Dietary co-treated with Dietary Sucrose co-treated with the compound co-treated with Glucose] results in decreased expression of PHXR4 mRNA (PMID 37567420)
- [lard co-treated with Cholesterol, Dietary co-treated with Dietary Sucrose co-treated with the compound co-treated with Glucose] results in increased expression of PI16 mRNA (PMID 37567420)
- [lard co-treated with Cholesterol, Dietary co-treated with Dietary Sucrose co-treated with the compound co-treated with Glucose] results in increased expression of PIANP mRNA (PMID 37567420)
- [lard co-treated with Cholesterol, Dietary co-treated with Dietary Sucrose co-treated with the compound co-treated with Glucose co-treated with 2,4-Dichlorophenoxyacetic Acid] results in increased expression of PILRB2 mRNA (PMID 37567420)
- [lard co-treated with Cholesterol, Dietary co-treated with Dietary Sucrose co-treated with the compound co-treated with Glucose co-treated with Glyphosate] results in increased expression of PIMREG mRNA (PMID 37567420)
- [lard co-treated with Cholesterol, Dietary co-treated with Dietary Sucrose co-treated with the compound co-treated with Glucose co-treated with Herbicides] results in increased expression of PIN4-PS mRNA (PMID 37567420)
- [Tribulus extract co-treated with the compound] results in decreased expression of PINK1 protein (PMID 36214339)
- [lard co-treated with Cholesterol, Dietary co-treated with Dietary Sucrose co-treated with the compound co-treated with Glucose] results in decreased expression of PJVK mRNA (PMID 37567420)
- lactisole inhibits the reaction [the compound results in increased expression of PKLR mRNA] (PMID 17786952)
- [lard co-treated with Cholesterol, Dietary co-treated with Dietary Sucrose co-treated with the compound co-treated with Glucose] results in increased expression of PLA2G12B mRNA (PMID 37567420)
- [lard co-treated with Cholesterol, Dietary co-treated with Dietary Sucrose co-treated with the compound co-treated with Glucose co-treated with Herbicides] results in increased expression of PLATR7 mRNA (PMID 37567420)
- [lard co-treated with Cholesterol, Dietary co-treated with Dietary Sucrose co-treated with the compound co-treated with Glucose] results in decreased expression of PLG mRNA (PMID 37567420)
- [lard co-treated with Cholesterol, Dietary co-treated with Dietary Sucrose co-treated with the compound co-treated with Glucose] results in increased expression of PLIN1 mRNA (PMID 37567420)
- [lard co-treated with Cholesterol, Dietary co-treated with Dietary Sucrose co-treated with the compound co-treated with Glucose co-treated with 2,4-Dichlorophenoxyacetic Acid] results in increased expression of PLXDC1 mRNA (PMID 37567420)
- [lard co-treated with Cholesterol, Dietary co-treated with Dietary Sucrose co-treated with the compound co-treated with Glucose co-treated with Glyphosate] results in increased expression of PLXNA4OS1 mRNA (PMID 37567420)
- [lard co-treated with Cholesterol, Dietary co-treated with Dietary Sucrose co-treated with the compound co-treated with Glucose co-treated with 2,4-Dichlorophenoxyacetic Acid] results in decreased expression of PNPLA3 mRNA (PMID 37567420)
- [lard co-treated with Cholesterol, Dietary co-treated with Dietary Sucrose co-treated with the compound co-treated with Glucose co-treated with Glyphosate] results in increased expression of POPDC3 mRNA (PMID 37567420)
- [lard co-treated with Cholesterol, Dietary co-treated with Dietary Sucrose co-treated with the compound co-treated with Glucose] results in decreased expression of POU4F1 mRNA (PMID 37567420)
- [Plant Preparations co-treated with the compound] results in increased expression of PPARA protein (PMID 27531227)
- the compound inhibits the reaction [PPARD mRNA results in decreased expression of VLDLR mRNA] (PMID 29289645)
- the compound promotes the reaction [PPARD gene mutant form results in increased expression of VLDLR mRNA] (PMID 29289645)
- the compound promotes the reaction [PPARD gene mutant form results in increased expression of VLDLR protein] (PMID 29289645)
- PPARD mRNA results in decreased susceptibility to the compound (PMID 29289645)
- [PPARD mRNA results in decreased susceptibility to the compound] which results in decreased expression of VLDLR mRNA (PMID 29289645)
- [Dietary Fats co-treated with Cholesterol, Dietary co-treated with Dietary Sucrose co-treated with the compound co-treated with Ethanol] results in increased expression of PPARG mRNA (PMID 37271273)
- [Dietary Fats co-treated with Cholesterol, Dietary co-treated with Dietary Sucrose co-treated with the compound co-treated with Ethanol] results in increased expression of PPARG protein (PMID 37271273)
- [Dietary Fats co-treated with Cholesterol, Dietary co-treated with Dietary Sucrose co-treated with the compound] results in increased expression of PPARG mRNA (PMID 37271273)
- [lard co-treated with Cholesterol, Dietary co-treated with Dietary Sucrose co-treated with the compound co-treated with Glucose co-treated with Herbicides] results in decreased expression of PRLR mRNA (PMID 37567420)
- [lard co-treated with Cholesterol, Dietary co-treated with Dietary Sucrose co-treated with the compound co-treated with Glucose co-treated with 2,4-Dichlorophenoxyacetic Acid] results in increased expression of PROK1 mRNA (PMID 37567420)
- [lard co-treated with Cholesterol, Dietary co-treated with Dietary Sucrose co-treated with the compound co-treated with Glucose] results in decreased expression of PROK1 mRNA (PMID 37567420)
- [lard co-treated with Cholesterol, Dietary co-treated with Dietary Sucrose co-treated with the compound co-treated with Glucose] results in increased expression of PRR11 mRNA (PMID 37567420)
- [lard co-treated with Cholesterol, Dietary co-treated with Dietary Sucrose co-treated with the compound co-treated with Glucose] results in increased expression of PRR32 mRNA (PMID 37567420)
- [lard co-treated with Cholesterol, Dietary co-treated with Dietary Sucrose co-treated with the compound co-treated with Glucose co-treated with 2,4-Dichlorophenoxyacetic Acid] results in increased expression of PRR33 mRNA (PMID 37567420)
- [lard co-treated with Cholesterol, Dietary co-treated with Dietary Sucrose co-treated with the compound co-treated with Glucose] results in decreased expression of PRRG4 mRNA (PMID 37567420)
- [lard co-treated with Cholesterol, Dietary co-treated with Dietary Sucrose co-treated with the compound co-treated with Glucose] results in decreased expression of PRRT3 mRNA (PMID 37567420)
- [lard co-treated with Cholesterol, Dietary co-treated with Dietary Sucrose co-treated with the compound co-treated with Glucose] results in increased expression of PRSS30 mRNA (PMID 37567420)
- [lard co-treated with Cholesterol, Dietary co-treated with Dietary Sucrose co-treated with the compound co-treated with Glucose co-treated with Herbicides] results in decreased expression of PRTN3 mRNA (PMID 37567420)
- [lard co-treated with Cholesterol, Dietary co-treated with Dietary Sucrose co-treated with the compound co-treated with Glucose] results in increased expression of PSD2 mRNA (PMID 37567420)
- [lard co-treated with Cholesterol, Dietary co-treated with Dietary Sucrose co-treated with the compound co-treated with Glucose co-treated with Glyphosate] results in increased expression of PSMB10 mRNA (PMID 37567420)
- [lard co-treated with Cholesterol, Dietary co-treated with Dietary Sucrose co-treated with the compound co-treated with Glucose co-treated with Glyphosate] results in increased expression of PSMB8 mRNA (PMID 37567420)
- [lard co-treated with Cholesterol, Dietary co-treated with Dietary Sucrose co-treated with the compound co-treated with Glucose co-treated with Herbicides] results in decreased expression of PSORS1C2 mRNA (PMID 37567420)
- [lard co-treated with Cholesterol, Dietary co-treated with Dietary Sucrose co-treated with the compound co-treated with Glucose co-treated with Glyphosate] results in increased expression of PTAFR mRNA (PMID 37567420)
- [lard co-treated with Cholesterol, Dietary co-treated with Dietary Sucrose co-treated with the compound co-treated with Glucose co-treated with Glyphosate] results in increased expression of PTPN7 mRNA (PMID 37567420)
- [lard co-treated with Cholesterol, Dietary co-treated with Dietary Sucrose co-treated with the compound co-treated with Glucose co-treated with Herbicides] results in increased expression of PTPRH mRNA (PMID 37567420)
- [lard co-treated with Cholesterol, Dietary co-treated with Dietary Sucrose co-treated with the compound co-treated with Glucose co-treated with Herbicides] results in increased expression of PZP mRNA (PMID 37567420)
- [lard co-treated with Cholesterol, Dietary co-treated with Dietary Sucrose co-treated with the compound co-treated with Glucose co-treated with 2,4-Dichlorophenoxyacetic Acid] results in decreased expression of R3HDML mRNA (PMID 37567420)
- [lard co-treated with Cholesterol, Dietary co-treated with Dietary Sucrose co-treated with the compound co-treated with Glucose co-treated with Herbicides] results in increased expression of RAB42 mRNA (PMID 37567420)
- [lard co-treated with Cholesterol, Dietary co-treated with Dietary Sucrose co-treated with the compound co-treated with Glucose co-treated with Glyphosate] results in increased expression of RAD51B mRNA (PMID 37567420)
- [lard co-treated with Cholesterol, Dietary co-treated with Dietary Sucrose co-treated with the compound co-treated with Glucose] results in decreased expression of RANBP17 mRNA (PMID 37567420)
- [lard co-treated with Cholesterol, Dietary co-treated with Dietary Sucrose co-treated with the compound co-treated with Glucose] results in increased expression of RARRES2 mRNA (PMID 37567420)
- [lard co-treated with Cholesterol, Dietary co-treated with Dietary Sucrose co-treated with the compound co-treated with Glucose co-treated with 2,4-Dichlorophenoxyacetic Acid] results in decreased expression of RASL12 mRNA (PMID 37567420)
- [lard co-treated with Cholesterol, Dietary co-treated with Dietary Sucrose co-treated with the compound co-treated with Glucose] results in increased expression of RASL12 mRNA (PMID 37567420)
- [lard co-treated with Cholesterol, Dietary co-treated with Dietary Sucrose co-treated with the compound co-treated with Glucose co-treated with Herbicides] results in increased expression of RBM3OS mRNA (PMID 37567420)
- [lard co-treated with Cholesterol, Dietary co-treated with Dietary Sucrose co-treated with the compound co-treated with Glucose co-treated with 2,4-Dichlorophenoxyacetic Acid] results in increased expression of RBPJL mRNA (PMID 37567420)
- [lard co-treated with Cholesterol, Dietary co-treated with Dietary Sucrose co-treated with the compound co-treated with Glucose co-treated with 2,4-Dichlorophenoxyacetic Acid] results in decreased expression of RD3 mRNA (PMID 37567420)
- [lard co-treated with Cholesterol, Dietary co-treated with Dietary Sucrose co-treated with the compound co-treated with Glucose co-treated with 2,4-Dichlorophenoxyacetic Acid] results in increased expression of RECQL4 mRNA (PMID 37567420)
- [lard co-treated with Cholesterol, Dietary co-treated with Dietary Sucrose co-treated with the compound co-treated with Glucose co-treated with Herbicides] results in increased expression of RETN mRNA (PMID 37567420)
- [lard co-treated with Cholesterol, Dietary co-treated with Dietary Sucrose co-treated with the compound co-treated with Glucose co-treated with Herbicides] results in decreased expression of RHD mRNA (PMID 37567420)
- [lard co-treated with Cholesterol, Dietary co-treated with Dietary Sucrose co-treated with the compound co-treated with Glucose] results in decreased expression of RHOX6 mRNA (PMID 37567420)
- [lard co-treated with Cholesterol, Dietary co-treated with Dietary Sucrose co-treated with the compound co-treated with Glucose co-treated with Glyphosate] results in increased expression of RIBC2 mRNA (PMID 37567420)
- [lard co-treated with Cholesterol, Dietary co-treated with Dietary Sucrose co-treated with the compound co-treated with Glucose co-treated with 2,4-Dichlorophenoxyacetic Acid] results in increased expression of RMI2 mRNA (PMID 37567420)
- [lard co-treated with Cholesterol, Dietary co-treated with Dietary Sucrose co-treated with the compound co-treated with Glucose] results in decreased expression of RNF180 mRNA (PMID 37567420)
- [lard co-treated with Cholesterol, Dietary co-treated with Dietary Sucrose co-treated with the compound co-treated with Glucose] results in decreased expression of RNF24 mRNA (PMID 37567420)
- [lard co-treated with Cholesterol, Dietary co-treated with Dietary Sucrose co-treated with the compound co-treated with Glucose co-treated with Herbicides] results in decreased expression of RPL15-PS6 mRNA (PMID 37567420)
- [lard co-treated with Cholesterol, Dietary co-treated with Dietary Sucrose co-treated with the compound co-treated with Glucose] results in decreased expression of RPL19-PS3 mRNA (PMID 37567420)
- [lard co-treated with Cholesterol, Dietary co-treated with Dietary Sucrose co-treated with the compound co-treated with Glucose] results in increased expression of RPL26-PS6 mRNA (PMID 37567420)
- [lard co-treated with Cholesterol, Dietary co-treated with Dietary Sucrose co-treated with the compound co-treated with Glucose] results in decreased expression of RPL9-PS1 mRNA (PMID 37567420)
- [lard co-treated with Cholesterol, Dietary co-treated with Dietary Sucrose co-treated with the compound co-treated with Glucose co-treated with Glyphosate] results in decreased expression of RPS11-PS2 mRNA (PMID 37567420)
- [lard co-treated with Cholesterol, Dietary co-treated with Dietary Sucrose co-treated with the compound co-treated with Glucose] results in decreased expression of RPS15A-PS4 mRNA (PMID 37567420)
- [lard co-treated with Cholesterol, Dietary co-treated with Dietary Sucrose co-treated with the compound co-treated with Glucose] results in increased expression of RPS27A-PS1 mRNA (PMID 37567420)
- [lard co-treated with Cholesterol, Dietary co-treated with Dietary Sucrose co-treated with the compound co-treated with Glucose co-treated with 2,4-Dichlorophenoxyacetic Acid] results in decreased expression of RPTN mRNA (PMID 37567420)
- [lard co-treated with Cholesterol, Dietary co-treated with Dietary Sucrose co-treated with the compound co-treated with Glucose] results in increased expression of RTN4RL2 mRNA (PMID 37567420)
- [lard co-treated with Cholesterol, Dietary co-treated with Dietary Sucrose co-treated with the compound co-treated with Glucose co-treated with Glyphosate] results in increased expression of RTP4 mRNA (PMID 37567420)
- [lard co-treated with Cholesterol, Dietary co-treated with Dietary Sucrose co-treated with the compound co-treated with Glucose] results in increased expression of RUBCNL mRNA (PMID 37567420)
- [lard co-treated with Cholesterol, Dietary co-treated with Dietary Sucrose co-treated with the compound co-treated with Glucose co-treated with Glyphosate] results in increased expression of RUNX3 mRNA (PMID 37567420)
- [lard co-treated with Cholesterol, Dietary co-treated with Dietary Sucrose co-treated with the compound co-treated with Glucose co-treated with Herbicides] results in decreased expression of S100A14 mRNA (PMID 37567420)
- [lard co-treated with Cholesterol, Dietary co-treated with Dietary Sucrose co-treated with the compound co-treated with Glucose] results in increased expression of S100A14 mRNA (PMID 37567420)
- [lard co-treated with Cholesterol, Dietary co-treated with Dietary Sucrose co-treated with the compound co-treated with Glucose] results in increased expression of S100B mRNA (PMID 37567420)
- [lard co-treated with Cholesterol, Dietary co-treated with Dietary Sucrose co-treated with the compound co-treated with Glucose] results in increased expression of SAA4 mRNA (PMID 37567420)
- [lard co-treated with Cholesterol, Dietary co-treated with Dietary Sucrose co-treated with the compound co-treated with Glucose] results in increased expression of SAMD15 mRNA (PMID 37567420)
- [lard co-treated with Cholesterol, Dietary co-treated with Dietary Sucrose co-treated with the compound co-treated with Glucose co-treated with Glyphosate] results in increased expression of SASH3 mRNA (PMID 37567420)
- [lard co-treated with Cholesterol, Dietary co-treated with Dietary Sucrose co-treated with the compound co-treated with Glucose co-treated with 2,4-Dichlorophenoxyacetic Acid] results in decreased expression of SBSN mRNA (PMID 37567420)
- [lard co-treated with Cholesterol, Dietary co-treated with Dietary Sucrose co-treated with the compound co-treated with Glucose co-treated with Glyphosate] results in decreased expression of SCAMP4 mRNA (PMID 37567420)
- Sorbic Acid affects the reaction [the compound affects the expression of SCAP mRNA] (PMID 39519554)
- [lard co-treated with Cholesterol, Dietary co-treated with Dietary Sucrose co-treated with the compound co-treated with Glucose co-treated with 2,4-Dichlorophenoxyacetic Acid] results in increased expression of SCARNA17 mRNA (PMID 37567420)
- Phenylbutyrates inhibits the reaction [the compound results in increased expression of SCD1 mRNA] (PMID 22698815)
- SCD1 affects the reaction [the compound results in increased expression of SREBF1 protein] (PMID 15066988)
- SCD1 affects the susceptibility to the compound (PMID 15066988)
- SCD1 gene mutant form inhibits the reaction [the compound results in increased abundance of Triglycerides] (PMID 15066988)
- SCD1 gene mutant form inhibits the reaction [the compound results in increased expression of SREBF1 mRNA] (PMID 15066988)
- SCD1 gene mutant form inhibits the reaction [the compound results in increased expression of SREBF1 protein] (PMID 15066988)
- Triolein inhibits the reaction [SCD1 gene mutant form inhibits the reaction [the compound results in increased abundance of Triglycerides]] (PMID 15066988)
- Triolein inhibits the reaction [SCD1 gene mutant form inhibits the reaction [the compound results in increased expression of SREBF1 mRNA]] (PMID 15066988)
- Triolein inhibits the reaction [SCD1 gene mutant form inhibits the reaction [the compound results in increased expression of SREBF1 protein]] (PMID 15066988)
- [lard co-treated with Cholesterol, Dietary co-treated with Dietary Sucrose co-treated with the compound co-treated with Glucose co-treated with Glyphosate] results in increased expression of SCGB2B25-PS mRNA (PMID 37567420)
- [lard co-treated with Cholesterol, Dietary co-treated with Dietary Sucrose co-treated with the compound co-treated with Glucose] results in decreased expression of SCN4A mRNA (PMID 37567420)
- Sorbic Acid affects the reaction [the compound affects the expression of SCP2 mRNA] (PMID 39519554)
- Sorbic Acid affects the reaction [the compound affects the expression of SDS mRNA] (PMID 39519554)
- [lard co-treated with Cholesterol, Dietary co-treated with Dietary Sucrose co-treated with the compound co-treated with Glucose] results in decreased expression of SEC14L3 mRNA (PMID 37567420)
- [lard co-treated with Cholesterol, Dietary co-treated with Dietary Sucrose co-treated with the compound co-treated with Glucose] results in decreased expression of SEC14L4 mRNA (PMID 37567420)
- [lard co-treated with Cholesterol, Dietary co-treated with Dietary Sucrose co-treated with the compound co-treated with Glucose] results in increased expression of SERPINA1A mRNA (PMID 37567420)
- [lard co-treated with Cholesterol, Dietary co-treated with Dietary Sucrose co-treated with the compound co-treated with Glucose co-treated with Glyphosate] results in increased expression of SERPINA3F mRNA (PMID 37567420)
- [lard co-treated with Cholesterol, Dietary co-treated with Dietary Sucrose co-treated with the compound co-treated with Glucose] results in increased expression of SERPINA3N mRNA (PMID 37567420)
- [lard co-treated with Cholesterol, Dietary co-treated with Dietary Sucrose co-treated with the compound co-treated with Glucose co-treated with Herbicides] results in decreased expression of SERPINC1 mRNA (PMID 37567420)
- [lard co-treated with Cholesterol, Dietary co-treated with Dietary Sucrose co-treated with the compound co-treated with Glucose] results in increased expression of SERPINC1 mRNA (PMID 37567420)
- [lard co-treated with Cholesterol, Dietary co-treated with Dietary Sucrose co-treated with the compound co-treated with Glucose] results in increased expression of SERPINF1 mRNA (PMID 37567420)
- [lard co-treated with Cholesterol, Dietary co-treated with Dietary Sucrose co-treated with the compound co-treated with Glucose] results in increased expression of SFRP2 mRNA (PMID 37567420)
- SGK1 gene affects the susceptibility to [the compound co-treated with Sodium Chloride, Dietary] (PMID 16284089)
- [lard co-treated with Cholesterol, Dietary co-treated with Dietary Sucrose co-treated with the compound co-treated with Glucose co-treated with Herbicides] results in increased expression of SHC3 mRNA (PMID 37567420)
- [lard co-treated with Cholesterol, Dietary co-treated with Dietary Sucrose co-treated with the compound co-treated with Glucose] results in decreased expression of SHC3 mRNA (PMID 37567420)
- [lard co-treated with Cholesterol, Dietary co-treated with Dietary Sucrose co-treated with the compound co-treated with Glucose] results in increased expression of SHCBP1L mRNA (PMID 37567420)
- [lard co-treated with Cholesterol, Dietary co-treated with Dietary Sucrose co-treated with the compound co-treated with Glucose] results in increased expression of SHISAL1 mRNA (PMID 37567420)
- [lard co-treated with Cholesterol, Dietary co-treated with Dietary Sucrose co-treated with the compound co-treated with Glucose] results in increased expression of SIGLEC1 mRNA (PMID 37567420)
- [lard co-treated with Cholesterol, Dietary co-treated with Dietary Sucrose co-treated with the compound co-treated with Glucose co-treated with 2,4-Dichlorophenoxyacetic Acid] results in decreased expression of SIK1 mRNA (PMID 37567420)
- [lard co-treated with Cholesterol, Dietary co-treated with Dietary Sucrose co-treated with the compound co-treated with Glucose] results in decreased expression of SIT1 mRNA (PMID 37567420)
- [lard co-treated with Cholesterol, Dietary co-treated with Dietary Sucrose co-treated with the compound co-treated with Glucose] results in decreased expression of SLAMF1 mRNA (PMID 37567420)
- [lard co-treated with Cholesterol, Dietary co-treated with Dietary Sucrose co-treated with the compound co-treated with Glucose co-treated with Glyphosate] results in increased expression of SLAMF8 mRNA (PMID 37567420)
- [lard co-treated with Cholesterol, Dietary co-treated with Dietary Sucrose co-treated with the compound co-treated with Glucose] results in increased expression of SLC16A14 mRNA (PMID 37567420)
- [lard co-treated with Cholesterol, Dietary co-treated with Dietary Sucrose co-treated with the compound co-treated with Glucose] results in decreased expression of SLC17A2 mRNA (PMID 37567420)
- [lard co-treated with Cholesterol, Dietary co-treated with Dietary Sucrose co-treated with the compound co-treated with Glucose co-treated with Herbicides] results in increased expression of SLC17A8 mRNA (PMID 37567420)
- [lard co-treated with Cholesterol, Dietary co-treated with Dietary Sucrose co-treated with the compound co-treated with Glucose] results in decreased expression of SLC17A8 mRNA (PMID 37567420)
- [lard co-treated with Cholesterol, Dietary co-treated with Dietary Sucrose co-treated with the compound co-treated with Glucose] results in decreased expression of SLC22A19 mRNA (PMID 37567420)
- [lard co-treated with Cholesterol, Dietary co-treated with Dietary Sucrose co-treated with the compound co-treated with Glucose] results in decreased expression of SLC22A26 mRNA (PMID 37567420)
- Sorbic Acid affects the reaction [the compound affects the expression of SLC22A26 mRNA] (PMID 39519554)
- [lard co-treated with Cholesterol, Dietary co-treated with Dietary Sucrose co-treated with the compound co-treated with Glucose co-treated with 2,4-Dichlorophenoxyacetic Acid] results in decreased expression of SLC22A3 mRNA (PMID 37567420)
- [lard co-treated with Cholesterol, Dietary co-treated with Dietary Sucrose co-treated with the compound co-treated with Glucose] results in decreased expression of SLC22A7 mRNA (PMID 37567420)
- [lard co-treated with Cholesterol, Dietary co-treated with Dietary Sucrose co-treated with the compound co-treated with Glucose co-treated with 2,4-Dichlorophenoxyacetic Acid] results in decreased expression of SLC26A3 mRNA (PMID 37567420)
- [lard co-treated with Cholesterol, Dietary co-treated with Dietary Sucrose co-treated with the compound co-treated with Glucose] results in increased expression of SLC26A6 mRNA (PMID 37567420)
- the compound results in increased expression of and affects the localization of SLC2A2 protein (PMID 12937289)
- lactisole inhibits the reaction [the compound results in increased expression of SLC2A5 mRNA] (PMID 17786952)
- SLC2A5 protein results in increased transport of the compound (PMID 12031501)
- [lard co-treated with Cholesterol, Dietary co-treated with Dietary Sucrose co-treated with the compound co-treated with Glucose co-treated with Glyphosate] results in decreased expression of SLC38A11 mRNA (PMID 37567420)
- [lard co-treated with Cholesterol, Dietary co-treated with Dietary Sucrose co-treated with the compound co-treated with Glucose] results in decreased expression of SLC38A4 mRNA (PMID 37567420)
- [lard co-treated with Cholesterol, Dietary co-treated with Dietary Sucrose co-treated with the compound co-treated with Glucose] results in decreased expression of SLC47A2 mRNA (PMID 37567420)
- lactisole inhibits the reaction [the compound results in increased expression of SLC5A1 mRNA] (PMID 17786952)
- [lard co-treated with Cholesterol, Dietary co-treated with Dietary Sucrose co-treated with the compound co-treated with Glucose] results in increased expression of SLC5A10 mRNA (PMID 37567420)
- [lard co-treated with Cholesterol, Dietary co-treated with Dietary Sucrose co-treated with the compound co-treated with Glucose] results in decreased expression of SLC5A4A mRNA (PMID 37567420)
- [lard co-treated with Cholesterol, Dietary co-treated with Dietary Sucrose co-treated with the compound co-treated with Glucose] results in increased expression of SLC5A7 mRNA (PMID 37567420)
- [lard co-treated with Cholesterol, Dietary co-treated with Dietary Sucrose co-treated with the compound co-treated with Glucose] results in increased expression of SLC6A7 mRNA (PMID 37567420)
- [lard co-treated with Cholesterol, Dietary co-treated with Dietary Sucrose co-treated with the compound co-treated with Glucose] results in increased expression of SLC7A10 mRNA (PMID 37567420)

Compound: Fructose (MeSH D005632)
